One subsystem of iECIAI1_1343, a genome-scale metabolic model of Escherichia coli IAI1: 26 reactions and 22 genes.
The model file names no subsystems; reactions are grouped by the subsystem or pathway that their identifiers have in BiGG, VMH, KEGG or MetaCyc, so a group may be only a fragment of its pathway.

reaction | equation | compartment | EC | gene rule | PMID
Dihydroorotic acid (menaquinone-8) | (S)-Dihydroorotate + Menaquinone 8 -> Menaquinol 8 + Orotate C5H3N2O4 | cytosol | - | pyrD | -
Orotate phosphoribosyltransferase | Orotidine 5'-phosphate + Diphosphate <-> Orotate C5H3N2O4 + 5-Phospho-alpha-D-ribose 1-diphosphate | cytosol | 2.4.2.10 | pyrE | -
Glutamine phosphoribosyldiphosphate amidotransferase | L-Glutamine + H2O + 5-Phospho-alpha-D-ribose 1-diphosphate -> L-Glutamate + Diphosphate + 5-Phospho-beta-D-ribosylamine | cytosol | 2.4.2.14 | purF | -
Phosphoribosylglycinamide synthase | ATP C10H12N5O13P3 + Glycine + 5-Phospho-beta-D-ribosylamine <-> ADP C10H12N5O10P2 + N1-(5-Phospho-D-ribosyl)glycinamide + H+ + Phosphate | cytosol | 6.3.4.13 | purD | -
Phosphoribosylglycinamide formyltransferase | 10-Formyltetrahydrofolate + N1-(5-Phospho-D-ribosyl)glycinamide <-> N2-Formyl-N1-(5-phospho-D-ribosyl)glycinamide + H+ + 5,6,7,8-Tetrahydrofolate | cytosol | 2.1.2.2 | purN | -
Phosphoribosylformylglycinamidine synthase | ATP C10H12N5O13P3 + N2-Formyl-N1-(5-phospho-D-ribosyl)glycinamide + L-Glutamine + H2O -> ADP C10H12N5O10P2 + 2-(Formamido)-N1-(5-phospho-D-ribosyl)acetamidine + L-Glutamate + H+ + Phosphate | cytosol | 6.3.5.3 | purL | -
Phosphoribosylaminoimidazole synthase | ATP C10H12N5O13P3 + 2-(Formamido)-N1-(5-phospho-D-ribosyl)acetamidine -> ADP C10H12N5O10P2 + 5-amino-1-(5-phospho-D-ribosyl)imidazole + 2 H+ + Phosphate | cytosol | 6.3.3.1 | purM | -
Phosphoribosylaminoimidazole carboxylase | 5-amino-1-(5-phospho-D-ribosyl)imidazole + ATP C10H12N5O13P3 + Bicarbonate -> 5-phosphoribosyl-5-carboxyaminoimidazole + ADP C10H12N5O10P2 + H+ + Phosphate | cytosol | 6.3.4.18 | purK | -
Phosphoribosylaminoimidazole carboxylase (mutase rxn) | 5-amino-1-(5-phospho-D-ribosyl)imidazole-4-carboxylate <-> 5-phosphoribosyl-5-carboxyaminoimidazole | cytosol | 5.4.99.18 | purE | -
Phosphoribosylaminoimidazolecarboxamide formyltransferase | 10-Formyltetrahydrofolate + 5-Amino-1-(5-Phospho-D-ribosyl)imidazole-4-carboxamide <-> 5-Formamido-1-(5-phospho-D-ribosyl)imidazole-4-carboxamide + 5,6,7,8-Tetrahydrofolate | cytosol | 2.1.2.3 | purH | -
IMP cyclohydrolase | H2O + IMP C10H11N4O8P <-> 5-Formamido-1-(5-phospho-D-ribosyl)imidazole-4-carboxamide | cytosol | 2.1.2.3, 3.5.4.10 | purH | -
GAR transformylase-T | ATP C10H12N5O13P3 + Formate + N1-(5-Phospho-D-ribosyl)glycinamide -> ADP C10H12N5O10P2 + N2-Formyl-N1-(5-phospho-D-ribosyl)glycinamide + H+ + Phosphate | cytosol | 2.1.2.- | purT | -
Dihydroorotase | (S)-Dihydroorotate + H2O <-> N-Carbamoyl-L-aspartate + H+ | cytosol | 3.5.2.3 | pyrC | -
Aspartate carbamoyltransferase | L-Aspartate + Carbamoyl phosphate -> N-Carbamoyl-L-aspartate + H+ + Phosphate | cytosol | 2.1.3.2 | (pyrI and pyrB) or pyrB | -
Orotidine-5'-phosphate decarboxylase | H+ + Orotidine 5'-phosphate -> CO2 + UMP C9H11N2O9P | cytosol | 4.1.1.23 | pyrF | -
Phosphoribosylaminoimidazolesuccinocarboxamide synthase | 5-amino-1-(5-phospho-D-ribosyl)imidazole-4-carboxylate + L-Aspartate + ATP C10H12N5O13P3 <-> (S)-2-[5-Amino-1-(5-phospho-D-ribosyl)imidazole-4-carboxamido]succinate + ADP C10H12N5O10P2 + H+ + Phosphate | cytosol | 6.3.2.6 | purC | -
Adenylosuccinate lyase | (S)-2-[5-Amino-1-(5-phospho-D-ribosyl)imidazole-4-carboxamido]succinate <-> 5-Amino-1-(5-Phospho-D-ribosyl)imidazole-4-carboxamide + Fumarate | cytosol | 4.3.2.2 | purB | -
Fumarate dependent DHORD | (S)-Dihydroorotate + Fumarate -> Orotate C5H3N2O4 + Succinate | cytosol | 1.3.98.1 | - | -
Adenylsuccinate lyase | N6-(1,2-Dicarboxyethyl)-AMP <-> AMP C10H12N5O7P + Fumarate | cytosol | 4.3.2.2 | purB | -
CTP synthase (glutamine) | ATP C10H12N5O13P3 + L-Glutamine + H2O + UTP C9H11N2O15P3 -> ADP C10H12N5O10P2 + CTP C9H12N3O14P3 + L-Glutamate + 2 H+ + Phosphate | cytosol | 6.3.4.2 | pyrG | -
Dihydoorotic acid dehydrogenase (quinone8) | (S)-Dihydroorotate + Ubiquinone-8 -> Orotate C5H3N2O4 + Ubiquinol-8 | cytosol | - | pyrD | -
Phosphoribosylaminoimidazolesuccinocarboxamide synthase | 5-amino-1-(5-phospho-D-ribosyl)imidazole-4-carboxylate + L-Aspartate + ATP C10H12N5O13P3 -> (S)-2-[5-Amino-1-(5-phospho-D-ribosyl)imidazole-4-carboxamido]succinate + ADP C10H12N5O10P2 + H+ + Phosphate | cytosol | 6.3.2.6 | purC | -
Adenylosuccinate synthase | L-Aspartate + GTP C10H12N5O14P3 + IMP C10H11N4O8P -> N6-(1,2-Dicarboxyethyl)-AMP + GDP C10H12N5O11P2 + 2 H+ + Phosphate | cytosol | 6.3.4.4 | purA | -
GMP reductase | GMP C10H12N5O8P + 2 H+ + Nicotinamide adenine dinucleotide phosphate - reduced -> IMP C10H11N4O8P + Nicotinamide adenine dinucleotide phosphate + Ammonium | cytosol | 1.7.1.7 | guaC | -
IMP dehydrogenase | H2O + IMP C10H11N4O8P + Nicotinamide adenine dinucleotide -> H+ + Nicotinamide adenine dinucleotide - reduced + Xanthosine 5'-phosphate | cytosol | 1.1.1.205 | guaB | -
GMP synthase | ATP C10H12N5O13P3 + L-Glutamine + H2O + Xanthosine 5'-phosphate -> AMP C10H12N5O7P + L-Glutamate + GMP C10H12N5O8P + 2 H+ + Diphosphate | cytosol | 6.3.5.2 | guaA | -

Genes: purB, purA, pyrD, pyrC, purH, purK, purE, purN, purF, guaC, guaA, pyrI, pyrB, pyrF, pyrE, guaB, purM, purC, purL, pyrG, purD, purT

Subsystem: Purine and Pyrimidine Biosynthesis